Organism: Homo sapiens

Ligands in cell-cell communication lists:
- FPR1 (N-formyl peptide receptor 1): listed by Baccin 2019 (via LIANA), HPMR (via LIANA), OmniPath ligrecextra; most lists have ligand and receptor the other way round; PMID 10882119, 16189514
- FPR2 (N-formyl peptide receptor 2): listed by Baccin 2019 (via LIANA), OmniPath ligrecextra; most lists have ligand and receptor the other way round
- CEMIP (Cell migration-inducing and hyaluronan-binding protein): listed by ConnectomeDB2025; PMID 33473125

Receptor: ANXA1
Protein name: Annexin A1